Schisandra henryi—A Rare Species with High Medicinal Potential
Schisandra henryi—A Rare Species with High Medicinal Potential. Karolina Jafernik, et al. Molecules. 2023 Jun;28(11). PMC10254417, F2

A suggested biosynthetic pathway of dibenzocyclooctadiene lignans
